3''-Oxoribostamycin
KEGG compound C21176

Properties
Formula: C17H32N4O10
Exact mass: 452.2118
Mol weight: 452.46

Reactions
Ribostamycin + NAD+ <=> 3''-Oxoribostamycin + NADH + H+ (R11265, EC 1.1.1.-)
3''-Oxoribostamycin + NADPH + H+ <=> Xylostasin + NADP+ (R11266, EC 1.1.1.-)

Pathways
Neomycin, kanamycin and gentamicin biosynthesis (map00524)
Biosynthesis of secondary metabolites (map01110)

Cross-references
PubChem: 313369436
